Organism: Homo sapiens
Source: CORUM
Purification: anti bait coimmunoprecipitation
Reference: PMID 8890175

Subunits (12):
- TAF9 (TATA-box binding protein associated factor 9): Transcription initiation factor TFIID subunit 9
- TAF13 (TATA-box binding protein associated factor 13): Transcription initiation factor TFIID subunit 13
- TAF10 (TATA-box binding protein associated factor 10): Transcription initiation factor TFIID subunit 10
- TAF11 (TATA-box binding protein associated factor 11): Transcription initiation factor TFIID subunit 11
- TAF6 (TATA-box binding protein associated factor 6): Transcription initiation factor TFIID subunit 6
- TAF5 (TATA-box binding protein associated factor 5): Transcription initiation factor TFIID subunit 5
- TAF12 (TATA-box binding protein associated factor 12): Transcription initiation factor TFIID subunit 12
- TBP (TATA-box binding protein): TATA-box-binding protein
- TAF4 (TATA-box binding protein associated factor 4): Transcription initiation factor TFIID subunit 4
- TAF7 (TATA-box binding protein associated factor 7): Transcription initiation factor TFIID subunit 7
- TAF1 (TATA-box binding protein associated factor 1): Transcription initiation factor TFIID subunit 1
- TAF15 (TATA-box binding protein associated factor 15): TATA-binding protein-associated factor 2N

Complex: TFIID complex
Functions: DNA binding; nucleus; DNA-templated transcription initiation; regulation of DNA-templated transcription; regulation of RNA biosynthetic process
